OPTN (Homo sapiens): relations recorded in PhosphoSitePlus

OPTN has its phosphorylation controlled by IKBKB [PMID 21862579, 22617229, 23312004, 26365381, 27035970, 27251275]; PLK1 [PMID 18212344, 19651622, 19664994, 20166139, 21617041, 21712546 and 19 more]; TBK1 [PMID 18212344, 19581576, 19651622, 19664994, 20166139, 21617041 and 20 more].